Data on one enzyme class from the literature (BRENDA) (part 17 of 18)
Reaction: release of a C-terminal dipeptide, oligopeptide-/-Xaa-Yaa, when Xaa is not Pro, and Yaa is neither Asp nor Glu. Thus, conversion of angiotensin I to angiotensin II, with increase in vasoconstrictor activity, but no action on angiotensin II
Natural substrates and products in Alitta virens: angiotensin I + H2O -> angiotensin II + His-Leu (the enzyme plays an important role in blood pressure homeostasis) [Kawamura 2000b]
Substrates and products in Alitta virens: hippuryl-His-Leu + H2O -> hippuric acid + His-Leu [Kawamura 2000a, Kawamura 2000b]; angiotensin I + H2O -> angiotensin II + His-Leu [Kawamura 2000b]; Arg-Pro-Lys-Pro-Gln-Gln-Phe-Phe-Gly-Leu-Met-NH2 + H2O -> ? (cleavage sites: Arg-Pro-/-Lys-Pro-/-Gln-Gln-/-Phe-Phe-/-Gly-Leu-Met-NH2) [Kawamura 2000b]; bradykinin + H2O -> Phe-Arg + Ser-Pro + Arg-Pro-Pro-Gly-Phe [Kawamura 2000b]; hippuryl-Gly-His-Leu + H2O -> hippuric acid + His-Leu [Kawamura 2000b]; no cleavage of imido-bonds. No hydrolysis of angiotensin II and angiotensin III [Kawamura 2000b]; Tyr-Gly-Gly-Phe-Leu + H2O -> Tyr-Gly-Gly + Phe-Leu [Kawamura 2000b]; Tyr-Gly-Gly-Phe-Met + H2O -> Tyr-Gly-Gly + Phe-Met [Kawamura 2000b]
Metals and ions in Alitta virens: CoCl2 (0.1-1.0 mM, 2fold activation) [Kawamura 2000b]; enzyme is not affected by addition of 0.1-1.0 mM CaCl2, Mn2Cl2, MgCl2 or 0.1 mM ZnCl2 [Kawamura 2000b]
Activators (+) in Alitta virens: Diazoacetylnorleucine methyl ester (1.0 mM, activation to 115% of control) [Kawamura 2000b]; diisopropylphosphoryl fluoride (1.0 mM, activation to 116.3% of control) [Kawamura 2000b]; Soybean trypsin inhibitor (0.5 mM, activation to 115% of control) [Kawamura 2000b]; tosylphenylalanine chloromethyl ketone (1.0 mM, activation to 113% of control) [Kawamura 2000b]
Inhibitors (-) in Alitta virens: 1-cyclohexyl-3-(2-morpholinoethyl)carbodiimide metho-p-toluene sulfonate (20 mM, 99.6% inhibition) [Kawamura 2000a]; 2,3-butendione (10 mM, 97.4% inhibition) [Kawamura 2000a]; Arg-Phe (IC50: 4.365 mM) [Kawamura 2000a]; chloramine-T (50 mM, 97.1% inhibition) [Kawamura 2000a]; diethyl dicarbonate (10 mM, 92.8% inhibition) [Kawamura 2000a]; Gly-Phe (IC50: 10.471 mM) [Kawamura 2000a]; Gly-Trp (IC50: 20.417 mM) [Kawamura 2000a]; Gly-Tyr (IC50: 5.495 mM) [Kawamura 2000a]; N-bromosuccinimide (2 mM, 99.8% inhibition) [Kawamura 2000a]; Phe-Gly (IC50: 134.9 mM) [Kawamura 2000a]; Tetranitromethane (5 mM, 99.1% inhibition) [Kawamura 2000a]; Val-Trp (IC50: 3.311 mM) [Kawamura 2000a]; Val-Tyr (IC50: 0.263 mM) [Kawamura 2000a]; 1,10-phenanthroline (5.0 mM, complete inhibition) [Kawamura 2000b]; antipain (0.1 mg/ml, 26% inhibition) [Kawamura 2000b]; captopril (0.1 mM, complete inhibition) [Kawamura 2000b]; CuCl2 (73% inhibition at 0.1 mM, 99% inhibition at 1.0 mM) [Kawamura 2000b]; EDTA (1.0 mM, complete inhibition) [Kawamura 2000b]; leupeptin (0.1 mg/ml, 18% inhibition) [Kawamura 2000b]; lisinopril [Kawamura 2000b]; enzyme is not affected by addition of 0.1-1.0 mM CaCl2, Mn2Cl2, MgCl2 or 0.1 mM ZnCl2 [Kawamura 2000b]; PCMB (1.0 mM, 42% inhibition) [Kawamura 2000b]; ZnCl2 (1.0 mM, 98% inhibition) [Kawamura 2000b]
Ki in Alitta virens: 0.138 mM for Val-Trp (pH 8.3, 37°C) [Kawamura 2000a]; 0.203 mM for Val-Tyr (pH 8.3, 37°C) [Kawamura 2000a]; 0.00000138 mM for captopril [Kawamura 2000b]; 0.00000207 mM for lisinopril [Kawamura 2000b]
IC50 in Alitta virens: 0.263 mM for Val-Tyr (IC50: 0.263 mM) [Kawamura 2000a]; 3.311 mM for Val-Trp (IC50: 3.311 mM) [Kawamura 2000a]; 4.365 mM for Arg-Phe (IC50: 4.365 mM) [Kawamura 2000a]; 5.495 mM for Gly-Tyr (IC50: 5.495 mM) [Kawamura 2000a]; 10.471 mM for Gly-Phe (IC50: 10.471 mM) [Kawamura 2000a]; 20.417 mM for Gly-Trp (IC50: 20.417 mM) [Kawamura 2000a]; 134.9 mM for Phe-Gly (IC50: 134.9 mM) [Kawamura 2000a]
KM in Alitta virens: 0.56 mM for benzoyl-Gly-His-Leu [Kawamura 2000b]
kcat in Alitta virens: 345 s-1 for benzoyl-Gly-His-Leu [Kawamura 2000b]
Specific activity in Alitta virens: 466.8 µmol/min/mg [Kawamura 2000b]
Post-translational modification in Alitta virens: glycoprotein (oligosaccharide content is 8% of the weight) [Kawamura 2000a]
Subunits in Alitta virens: monomer (1 * 71000, SDS-PAGE) [Kawamura 2000b]
Molecular weight in Alitta virens: 69000 Da (gel filtration) [Kawamura 2000b]; 71000 Da (1 * 71000, SDS-PAGE) [Kawamura 2000b]
pH optimum in Alitta virens: 8 [Kawamura 2000b]
Temperature optimum in Alitta virens: 45 °C [Kawamura 2000b]
pI in Alitta virens: 4.5 [Kawamura 2000b]
Substrates and products in Oryctolagus: hippuryl-His-Leu + H2O -> hippuric acid + His-Leu [Al Shukor 2013]
Inhibitors (-) in Oryctolagus: 4-coumaric acid [Al Shukor 2013]; 4-hydroxybenzoic acid [Al Shukor 2013]; apigenin [Al Shukor 2013]; benzoic acid [Al Shukor 2013]; caffeic acid [Al Shukor 2013]; catechol [Al Shukor 2013]; ellagic acid [Al Shukor 2013]; epicatechin [Al Shukor 2013]; ferulic acid [Al Shukor 2013]; gallic acid [Al Shukor 2013]; kaempferol [Al Shukor 2013]; phloretin [Al Shukor 2013]; protocatechuic acid [Al Shukor 2013]; pyrogallol [Al Shukor 2013]; quercetin [Al Shukor 2013]; resveratrol [Al Shukor 2013]; rutin [Al Shukor 2013]; syringic acid [Al Shukor 2013]; Tannic acid [Al Shukor 2013]; trans-cinnamic acid [Al Shukor 2013]; vanillic acid [Al Shukor 2013]
IC50 in Oryctolagus: 0.23 mM for Tannic acid (pH not specified in the publication, 37°C) [Al Shukor 2013]; 0.415 mM for quercetin (pH not specified in the publication, 37°C) [Al Shukor 2013]; 0.472 mM for rutin (pH not specified in the publication, 37°C) [Al Shukor 2013]; 0.512 mM for kaempferol (pH not specified in the publication, 37°C) [Al Shukor 2013]; 0.667 mM for apigenin (pH not specified in the publication, 37°C) [Al Shukor 2013]; 0.97 mM for resveratrol (pH not specified in the publication, 37°C) [Al Shukor 2013]; 1.1 mM for phloretin (pH not specified in the publication, 37°C) [Al Shukor 2013]; 1.12 mM for pyrogallol (pH not specified in the publication, 37°C) [Al Shukor 2013]; 1.381 mM for epicatechin (pH not specified in the publication, 37°C) [Al Shukor 2013]; 2 mM for ellagic acid (pH not specified in the publication, 37°C) [Al Shukor 2013]; 2.1 mM for caffeic acid (pH not specified in the publication, 37°C) [Al Shukor 2013]; 2.8 mM for 4-coumaric acid (pH not specified in the publication, 37°C) [Al Shukor 2013]; 3.7 mM for gallic acid (pH not specified in the publication, 37°C) [Al Shukor 2013]; 4.4 mM for ferulic acid (pH not specified in the publication, 37°C) [Al Shukor 2013]; 5.07 mM for protocatechuic acid (pH not specified in the publication, 37°C) [Al Shukor 2013]; 5.95 mM for 4-hydroxybenzoic acid (pH not specified in the publication, 37°C) [Al Shukor 2013]; 6.2 mM for benzoic acid (pH not specified in the publication, 37°C) [Al Shukor 2013]; 7.7 mM for catechol (pH not specified in the publication, 37°C) [Al Shukor 2013]; 8 mM for vanillic acid (pH not specified in the publication, 37°C) [Al Shukor 2013]; 8.5 mM for trans-cinnamic acid (pH not specified in the publication, 37°C) [Al Shukor 2013]; 9.3 mM for syringic acid (pH not specified in the publication, 37°C) [Al Shukor 2013]
Source tissue in Oryctolagus: lung [Al Shukor 2013]
Temperature optimum in Oryctolagus: 37 °C (assay at) [Al Shukor 2013]
Substrates and products in Drosophila sp. (in: flies): angiotensin I + H2O -> angiotensin II + His-Leu [Bingham 2006]; Arg-Pro-Pro-Gly-Phe-Ser-Pro-Tyr-Arg + H2O -> ? [Bingham 2006]; Arg-Pro-Pro-Gly-Phe-Thr-Pro-Phe-Arg + H2O -> ? [Bingham 2006]; bradykinin + H2O -> Arg-Pro-Pro-Gly-Phe + Ser-Pro + Phe-Arg (i.e. Arg-Pro-Pro-Gly-Phe-Ser-Pro-Phe-Arg) [Bingham 2006]; Ile-Ser-Arg-Pro-Pro-Gly-Phe-Ser-Pro-Phe-Arg + H2O -> ? [Bingham 2006]; MKRSRGPSPRR + H2O -> ? [Bingham 2006]; [Leu5]enkephalin + H2O -> ? [Bingham 2006]; [Leu5]enkephalinamide + H2O -> ? [Bingham 2006]; [Met5]enkephalin + H2O -> ? [Bingham 2006]; [Met5]enkephalinamide + H2O -> ? [Bingham 2006]
Metals and ions in Drosophila sp. (in: flies): Na+ (at pH 7 increasing concentrations of NaCl result in a faster rate of conversion which reaches a plateau at 150-200 mM NaCl. The activation by NaCl at pH 7 is the result of a 330% increase in kcat/Km which is solely attributable to a lowering of the Km. At pH 8, maximal activity is achieved in absence of NaCl, weak inhibitory effect on hydrolysis of angiotensin I as salt concentrations increase from 0 to 200 mM) [Bingham 2006]
Inhibitors (-) in Drosophila sp. (in: flies): benzyloxycarbonyl-PhePSI[PO2-CH]Ala-Ala [Bingham 2006]; benzyloxycarbonyl-PhePSI[PO2-CH]Ala-Trp [Bingham 2006]; NaCl (at pH 7 increasing concentrations of NaCl result in a faster rate of conversion which reaches a plateau at 150-200 mM NaCl. The activation by NaCl at pH 7 is the result of a 330% increase in kcat/Km which is solely attributable to a lowering of the Km. At pH 8, maximal activity is achieved in absence of NaCl, weak inhibitory effect on hydrolysis of angiotensin I as salt concentrations increase from 0 to 200 mM) [Bingham 2006]
Ki in Drosophila sp. (in: flies): 0.152 mM for benzyloxycarbonyl-PhePSI[PO2-CH]Ala-Trp (35°C, pH 8.0) [Bingham 2006]; 0.365 mM for benzyloxycarbonyl-PhePSI[PO2-CH]Ala-Ala (35°C, pH 8.0) [Bingham 2006]
KM in Drosophila sp. (in: flies): 0.073 mM for Arg-Pro-Pro-Gly-Phe-Thr-Pro-Phe-Arg (35°C, pH 8.0) [Bingham 2006]; 0.27 mM for bradykinin (35°C, pH 8.0) [Bingham 2006]; 0.3 mM for Ile-Ser-Arg-Pro-Pro-Gly-Phe-Ser-Pro-Phe-Arg (35°C, pH 8.0) [Bingham 2006]; 0.37 mM for MKRSRGPSPRR (35°C, pH 8.0) [Bingham 2006]; 0.58 mM for Arg-Pro-Pro-Gly-Phe-Ser-Pro-Tyr-Arg (35°C, pH 8.0) [Bingham 2006]; 0.82 mM for angiotensin I (35°C, pH 7.0, 100 mM NaCl) [Bingham 2006]; 1.04 mM for angiotensin I (35°C, pH 8.0, 100 mM NaCl) [Bingham 2006]; 1.23 mM for angiotensin I (35°C, pH 8.0, 0 mM NaCl) [Bingham 2006]; 2.7 mM for angiotensin I (35°C, pH 7.0, 0 mM NaCl) [Bingham 2006]
kcat in Drosophila sp. (in: flies): 0.03-0.55 s-1 for angiotensin I (35°C, pH 7.0, 0 mM NaCl) [Bingham 2006]; 0.057-0.65 s-1 for angiotensin I (35°C, pH 8.0, 0 mM NaCl) [Bingham 2006]; 0.057-0.65 s-1 for angiotensin I (35°C, pH 8.0, 100 mM NaCl) [Bingham 2006]; 0.24 s-1 for Arg-Pro-Pro-Gly-Phe-Thr-Pro-Phe-Arg (35°C, pH 8.0) [Bingham 2006]; 1.09 s-1 for bradykinin (35°C, pH 8.0) [Bingham 2006]; 1.1 s-1 for Ile-Ser-Arg-Pro-Pro-Gly-Phe-Ser-Pro-Phe-Arg (35°C, pH 8.0) [Bingham 2006]; 2.41 s-1 for Arg-Pro-Pro-Gly-Phe-Ser-Pro-Tyr-Arg (35°C, pH 8.0) [Bingham 2006]; 6.83 s-1 for angiotensin I (35°C, pH 7.0, 100 mM NaCl) [Bingham 2006]; 6.84 s-1 for angiotensin I (35°C, pH 7.0, 0 mM NaCl) [Bingham 2006]; 10.78 s-1 for angiotensin I (35°C, pH 8.0, 100 mM NaCl) [Bingham 2006]; 11.06 s-1 for angiotensin I (35°C, pH 8.0, 0 mM NaCl) [Bingham 2006]; 18.8 s-1 for MKRSRGPSPRR (35°C, pH 8.0) [Bingham 2006]
Purification in Drosophila sp. (in: flies): recombinant enzyme [Bingham 2006]
Natural substrates and products in Canis lupus familiaris: angiotensin I + H2O -> angiotensin II + L-His-L-Leu [Zhang 2008]
Substrates and products in Canis lupus familiaris: hippuryl-His-Leu + H2O -> hippuric acid + His-Leu [Ondetti 1982, Conroy 1978]; bradykinin + H2O -> Phe-Arg + Ser-Pro + Arg-Pro-Pro-Gly-Phe [Conroy 1978]
Metals and ions in Canis lupus familiaris: Zinc (contains 0.9 gatom of zinc per mol of enzyme) [Ondetti 1982]; Zinc (contains approximately 1 gatom of zinc per mol of enzyme) [Conroy 1978]
Inhibitors (-) in Canis lupus familiaris: design and properties of N-carboxyalkyldipeptide inhibitors [Patchett 1985]; enapril [Sweet 1983]; enaprilat [Sweet 1983]; N-[(S)-1-Carboxy-3-phenylpropyl]-L-Ala-L-Pro [Sweet 1983]; Co2+ [Conroy 1978]; Mn2+ [Conroy 1978]; benazeprilat [Lefebvre 2007]; enalaprilat [Lefebvre 2007]; imidaprilat [Lefebvre 2007]; angiotensin-converting enzyme inhibitors are recommended in dogs and cats with chronic renal failure. They decrease the glomerular capillary pressure, have antiproteinuric effects, tend to delay the progression of chronic renal failure and to limit the extent of renal lesions [Lefebvre 2007]; ramiprilat [Lefebvre 2007]; enalapril [Jugdutt 2007]; captopril [Zhang 2008]
IC50 in Canis lupus familiaris: 0.00000028 mM for benazeprilat [Lefebvre 2007]; 0.0000004 mM for ramiprilat [Lefebvre 2007]; 0.00000109 mM for enalaprilat [Lefebvre 2007]; 0.00000278 mM for imidaprilat [Lefebvre 2007]
Source tissue in Canis lupus familiaris: lung [Ondetti 1982, Conroy 1978]; cardiac atrium [Zhang 2008]
Post-translational modification in Canis lupus familiaris: side-chain modification (glycoprotein) [Ondetti 1982]; side-chain modification (contains 17% carbohydrate) [Ondetti 1982]; side-chain modification (17% carbohydrate per weight. Major residues are galactose, mannose, N-acetylglucosamine, with smaller amounts of sialic acid and fucose) [Conroy 1978]
Subunits in Canis lupus familiaris: x * 140000, enzyme from lung, SDS-PAGE with 7% acryl amide [Ondetti 1982]
Molecular weight in Canis lupus familiaris: 140000 Da (x * 140000, enzyme from lung, SDS-PAGE with 7% acryl amide) [Ondetti 1982]; 140000 Da (sucrose density gradient centrifugation) [Conroy 1978]
Application in Canis lupus familiaris: veterinary medicine (angiotensin-converting enzyme inhibitors are recommended in dogs and cats with chronic renal failure. They decrease the glomerular capillary pressure, have antiproteinuric effects, tend to delay the progression of chronic renal failure and to limit the extent of renal lesions) [Lefebvre 2007]; veterinary medicine (the combination of an angiotensin converting enzyme inhibitor and spironolactone is safe in elderly small dogs with mitral valve disease with normal serum urea nitrogen and creatinine concentrations) [Thomason 2007]; veterinary medicine (candesartan (angiotensin II type 1 receptor blocker) and enalapril (angiotensin-converting-enzyme inhibitor) during healing after reperfused ST-elevation myocardial infarction prevent rather than worsen adverse remodeling of infarct zone collagens and left ventricular diastolic dysfunction, supporting the clinical use of ARBs and ACEIs during subacute reperfused ST-elevation myocardial infarction) [Jugdutt 2007]
Natural substrates and products in Struthio camelus australis: angiotensin I + H2O -> angiotensin II + His-Leu [Mojallal-Tabatabei 2013b]
Substrates and products in Struthio camelus australis: N-(3-[2-furyl]acryloyl)-L-phenylalanylglycylglycine + H2O -> ? [Mojallal-Tabatabei 2013b]
Metals and ions in Struthio camelus australis: Co2+ (activates, but to a lesser extent than Zn2+) [Mojallal-Tabatabei 2013b]; Mn2+ (activates, but to a lesser extent than Zn2+) [Mojallal-Tabatabei 2013b]; Zn2+ (required, activates) [Mojallal-Tabatabei 2013b]
Activators (+) in Struthio camelus australis: cetyltrimethylammonium bromide (CTAB, activates at 0.1-1.0 mM) [Mojallal-Tabatabei 2013b]; SDS (activates at 0.1 mM) [Mojallal-Tabatabei 2013b]; Triton X-100 (activates at 0.01%, inhibits at 1.0-10.0%) [Mojallal-Tabatabei 2013b]
Inhibitors (-) in Struthio camelus australis: Ca2+ (inhibitory at concentrations above 1 mM) [Mojallal-Tabatabei 2013b]; captopril [Mojallal-Tabatabei 2013b]; Co2+ (inhibitory at concentrations above 1 mM) [Mojallal-Tabatabei 2013b]; EDTA (complete inhibition at 0.01 mM) [Mojallal-Tabatabei 2013b]; Mg2+ (inhibitory at concentrations above 1 mM) [Mojallal-Tabatabei 2013b]; PMSF has no effect on the ACE activity [Mojallal-Tabatabei 2013b]; o-phenanthroline (complete inhibition at 0.35 mM) [Mojallal-Tabatabei 2013b]; trifluoroethanol (TFE, stabilizes ACE at low concentrations, while acts as a denaturant at higher concentration (20%). Secondary and tertiary structure and activity of ACE in the absence and presence of TFE are investigated using circular dichroism, fluorescence quenching, and UV-visible spectroscopy, respectively) [Mojallal-Tabatabei 2013b]; Triton X-100 (activates at 0.01%, inhibits at 1.0-10.0%) [Mojallal-Tabatabei 2013b]; Zn2+ (inhibitory at concentrations above 1 mM) [Mojallal-Tabatabei 2013b]
Ki in Struthio camelus australis: 0.0000166 mM for captopril (pH 7.5, 22°C) [Mojallal-Tabatabei 2013b]
IC50 in Struthio camelus australis: 0.0000365 mM for captopril (pH 7.5, 22°C) [Mojallal-Tabatabei 2013b]
KM in Struthio camelus australis: 0.08 mM for N-(3-[2-furyl]acryloyl)-L-phenylalanylglycylglycine (pH 7.5, 22°C) [Mojallal-Tabatabei 2013b]
kcat in Struthio camelus australis: 987.3 s-1 for N-(3-[2-furyl]acryloyl)-L-phenylalanylglycylglycine (pH 7.5, 22°C) [Mojallal-Tabatabei 2013b]
kcat/KM in Struthio camelus australis: 123417 mM-1 s-1 for N-(3-[2-furyl]acryloyl)-L-phenylalanylglycylglycine (pH 7.5, 22°C) [Mojallal-Tabatabei 2013b]
Specific activity in Struthio camelus australis: 147.52 µmol/min/mg (purified native enzyme, pH 7.5, 22°C, substrate N-(3-[2-furyl]acryloyl)-L-phenylalanylglycylglycine) [Mojallal-Tabatabei 2013b]
Function in Struthio camelus australis: secondary and tertiary structure and activity of ACE is investigated using circular dichroism, fluorescence quenching, and UV-visible spectroscopy, respectively [Mojallal-Tabatabei 2013b]
Source tissue in Struthio camelus australis: lung [Mojallal-Tabatabei 2013b]
Post-translational modification in Struthio camelus australis: glycoprotein (ACE is highly glycosylated) [Mojallal-Tabatabei 2013b]
Molecular weight in Struthio camelus australis: 200000 Da (gel filtration) [Mojallal-Tabatabei 2013b]
pH optimum in Struthio camelus australis: 7.5 [Mojallal-Tabatabei 2013b]
pH range in Struthio camelus australis: 6.5-10.5 (activity range, inactive below pH 6.5 and above pH 10.5) [Mojallal-Tabatabei 2013b]
Temperature optimum in Struthio camelus australis: 22 °C (assay at room temperature) [Mojallal-Tabatabei 2013b]
Thermal stability in Struthio camelus australis: 35 °C (purified native enzyme, 30 min, completely stable up to) [Mojallal-Tabatabei 2013b]; 55 °C (purified native enzyme, 30 min, 90% activity reamining) [Mojallal-Tabatabei 2013b]; 60 °C (purified native enzyme, 30 min, inactivation) [Mojallal-Tabatabei 2013b]
Purification in Struthio camelus australis: native enzyme 447fold from lung by ammonium sulfate fractionation, gel filtration, and anion exchange chromatography, followed by ultrafiltration [Mojallal-Tabatabei 2013b]
Natural substrates and products in Cavia porcellus: the enzyme may play a role not only in the angiotensin-bradykinin system but also in the metabolism of circulating enkephalins and other bioactive peptides [Kase 1985]
Substrates and products in Cavia porcellus: angiotensin I + H2O -> angiotensin II + His-Leu [Soffer 1976, Kase 1985, Lanzillo 1976]; bradykinin + H2O -> Phe-Arg + Ser-Pro + Arg-Pro-Pro-Gly-Phe [Soffer 1976, Kase 1985]; hippuryl-His-Leu + H2O -> hippuric acid + His-Leu [Ondetti 1982, Lanzillo 1976]; Leu5-enkephalin + H2O -> Tyr-Gly-Gly + Phe-Leu [Kase 1985]; Met5-enkephalin + H2O -> Tyr-Gly-Gly + Phe-Met [Kase 1985]; Tyr-Gly-Gly + H2O -> Tyr + Gly-Gly [Kase 1985]
Metals and ions in Cavia porcellus: NaCl (required) [Lanzillo 1976]
Inhibitors (-) in Cavia porcellus: angiotensin II [Soffer 1976, Kase 1985, Lanzillo 1976]; 1,10-phenanthroline [Kase 1985]; angiotensin III [Kase 1985]; captopril [Kase 1985]; EDTA [Kase 1985, Lanzillo 1976]; gastrin I [Kase 1985]; PCMB [Kase 1985]; phosphoramidon [Kase 1985]; secretin [Kase 1985]; Substance P [Kase 1985]; bradykinin [Lanzillo 1976]; concanavalin A [Lanzillo 1976]; pyrrolidone-Lys-Trp-Ala-Pro [Lanzillo 1976]
KM in Cavia porcellus: 0.3 mM for Met-enkephalin [Kase 1985]; 0.5 mM for Leu-enkephalin [Kase 1985]; 0.076 mM for angiotensin I (serum enzyme) [Lanzillo 1976]; 0.078 mM for angiotensin I (lung enzyme) [Lanzillo 1976]; 2.9 mM for hippuryl-His-Leu (serum enzyme) [Lanzillo 1976]; 3.1 mM for hippuryl-His-Leu (lung enzyme) [Lanzillo 1976]
Specific activity in Cavia porcellus: 0.1128 µmol/min/mg [Kase 1985]
Source tissue in Cavia porcellus: lung [Soffer 1976, Ondetti 1982, Lanzillo 1976]; serum [Kase 1985, Lanzillo 1976]
Post-translational modification in Cavia porcellus: side-chain modification (glycoprotein) [Soffer 1976, Ondetti 1982, Lanzillo 1976]
pH optimum in Cavia porcellus: 7.3 [Kase 1985]
Natural substrates and products in Mammalia: the enzyme enhances presentation of certain endogenously synthesized peptides to major histocompatibility complex class-I-restricted cytotoxic T-lymphocytes [Corvol 1995]
Substrates and products in Mammalia: angiotensin I + H2O -> angiotensin II + His-Leu [Corvol 1995]; beta-neoendorphin + H2O -> ? [Corvol 1995]; bradykinin + H2O -> Phe-Arg + Ser-Pro + Arg-Pro-Pro-Gly-Phe [Corvol 1995]; cholecystokinin-8 + H2O -> ? [Corvol 1995]; dynorphin + H2O -> ? [Corvol 1995]; hippuryl-Gly-Gly + H2O -> hippuric acid + Gly-Gly [Corvol 1995]; Met5-enkephalin + H2O -> Tyr-Gly-Gly + Phe-Met [Corvol 1995]; Met5-enkephalin-Arg6-Gly7-Leu8 + H2O -> Tyr-Gly-Gly-Phe-met-Arg + Gly-Leu [Corvol 1995]; neurotensin + H2O -> pGlu-Leu-Tyr-Glu-Asn-Lys-Pro-Arg-Arg-Pro-Tyr + Ile-Leu [Corvol 1995]
Metals and ions in Mammalia: Zinc (required) [Corvol 1995]
Activators (+) in Mammalia: Cl- (required for hydrolysis of angiotensin I, not required for hydrolysis of bradykinin) [Corvol 1995]
Inhibitors (-) in Mammalia: design and properties of N-carboxyalkyldipeptide inhibitors [Patchett 1985]; 9-[1-carboxy-3-(4-hydroxyphenyl)propylamino]octahydro-10-oxo-6H-pyridazo[1,2-a][1,2]diazepine-1-carboxylic acid [Corvol 1995]; captopril (i.e. D-(3-mercapto-2-methylpropanoyl)-L-Pro) [Corvol 1995]; enaprilat (i.e. N-[(S)-1-carboxy-3-phenylpropyl]-Ala-Pro) [Corvol 1995]; lisinopril (i.e. N-[(S)-1-carboxy-3-phenylpropyl]-L-Lys-L-Pro) [Corvol 1995]
Localisation in Mammalia: membrane [Patchett 1985]; membrane (anchored to plasma membrane, the bulk of its mass exposed at the extracellular surface of the cell) [Corvol 1995]
Source tissue in Mammalia: brain [Patchett 1985]; endothelium (vascular) [Corvol 1995]; epithelium (brush border of absorptive epithelia on the small intestine and the renal convoluted tubule) [Corvol 1995]; germ [Corvol 1995]; macrophage [Corvol 1995]; monocyte [Corvol 1995]; neuron [Corvol 1995]; T-lymphocyte [Corvol 1995]; testis [Corvol 1995]
Post-translational modification in Mammalia: side-chain modification (glycoprotein) [Corvol 1995]
Molecular weight in Mammalia: 90000-110000 Da (germinal cells, germinal cells also contain an enzyme form of MW 150000-180000 Da, gel filtration) [Corvol 1995]; 150000-180000 Da (somatic enzyme form in endothelial, epithelial, neuronal, and germinal cells, in germinal cells a second enzyme form of 90000-110000 Da exists, gel filtration) [Corvol 1995]
Substrates and products in Bacillus pumilus: angiotensin I + H2O -> angiotensin II + His-Leu [Nagamori 1990, Nagamori 1991]; benzoyl-Gly-Ala-Pro + H2O -> benzoyl-Gly + Ala-Pro [Nagamori 1990, Nagamori 1991]; benzoyl-Gly-His-Leu + H2O -> benzoyl-Gly + His-Leu [Nagamori 1990, Nagamori 1991]; bradykinin + H2O -> Phe-Arg + Ser-Pro + Arg-Pro-Pro-Gly-Phe (product: Arg-Pro-Pro + Gly-Phe + Ser-Pro + Phe-Arg) [Nagamori 1990]; Ala-Ala-Ala-Ala + H2O -> Ala-Ala + Ala-Ala [Nagamori 1991]; Ala-Ala-Ala-Pro + H2O -> Ala-Ala-Ala + Pro [Nagamori 1991]; Ala-Phe-Ala + H2O -> Ala-Phe + Ala [Nagamori 1991]
Metals and ions in Bacillus pumilus: Co2+ (activation) [Nagamori 1990, Nagamori 1991]; Zinc (contains zinc) [Nagamori 1991]
Inhibitors (-) in Bacillus pumilus: 1,10-phenanthroline [Nagamori 1990]; Cu2+ [Nagamori 1990, Nagamori 1991]; EDTA [Nagamori 1990]; enalaprilate [Nagamori 1990]; lisinopril [Nagamori 1990]; NEM [Nagamori 1990]; PCMB [Nagamori 1990]; enalaprilate (no inhibition) [Nagamori 1991]; lisinopril (no inhibition) [Nagamori 1991]
KM in Bacillus pumilus: 0.119 mM for angiotensin I [Nagamori 1991]; 7.19 mM for benzoyl-Gly-Ala-Pro [Nagamori 1991]; 18.2 mM for benzoyl-Gly-His-Leu [Nagamori 1991]
Specific activity in Bacillus pumilus: 4.96 µmol/min/mg [Nagamori 1990]
Subunits in Bacillus pumilus: x * 70000, SDS-PAGE [Nagamori 1990]
Molecular weight in Bacillus pumilus: 70000 Da (x * 70000, SDS-PAGE) [Nagamori 1990]; 155000 Da (gel filtration) [Nagamori 1990]
pH optimum in Bacillus pumilus: 7.5 [Nagamori 1990]
Temperature optimum in Bacillus pumilus: 50 °C [Nagamori 1990]
pH stability in Bacillus pumilus: 4.5-8 (stable) [Nagamori 1990]
Thermal stability in Bacillus pumilus: 45 °C (stable below) [Nagamori 1990]
Substrates and products in Pseudomonas sp.: Ala-Ala-Ala-Ala + H2O -> Ala-Ala + Ala-Ala [Ogasawara 1997]; angiotensin I + H2O -> angiotensin II + His-Leu [Ogasawara 1997]; benzoyl-Gly-Ala-Pro + H2O -> benzoyl-Gly + Ala-Pro [Ogasawara 1997]; benzoyl-Gly-His-Leu + H2O -> benzoyl-Gly + His-Leu [Ogasawara 1997]; benzyloxycarbonyl-(NO2)Phe-His-Leu + H2O -> benzyloxycarbonyl-(NO2)Phe + His-Leu [Ogasawara 1997]; benzyloxycarbonyl-Phe-Tyr-Leu -> benzyloxycarbonyl-Phe + Tyr-Leu [Ogasawara 1997]; bradykinin + H2O -> Phe-Arg + Ser-Pro + Arg-Pro-Pro-Gly-Phe (product: hydrolyzes Phe-Arg + Ser-Pro from the C-terminus of bradykinin) [Ogasawara 1997]
Metals and ions in Pseudomonas sp.: NaCl (500 mM, 50% inhibition) [Ogasawara 1997]
Inhibitors (-) in Pseudomonas sp.: 1,10-phenanthroline [Ogasawara 1997]; CaCl2 [Ogasawara 1997]; CuCl2 [Ogasawara 1997]; EDTA [Ogasawara 1997]; MgCl2 [Ogasawara 1997]; Mn2+ (MnCl2) [Ogasawara 1997]; NaCl (500 mM, 50% inhibition) [Ogasawara 1997]; PO43- (100 mM, 50% inhibition) [Ogasawara 1997]
Ki in Pseudomonas sp.: 100 mM for PO43- [Ogasawara 1997]; 500 mM for NaCl [Ogasawara 1997]
Specific activity in Pseudomonas sp.: 780 µmol/min/mg [Ogasawara 1997]
Subunits in Pseudomonas sp.: monomer (1 * 74000, SDS-PAGE) [Ogasawara 1997]
Molecular weight in Pseudomonas sp.: 72000 Da (gel filtration) [Ogasawara 1997]; 74000 Da (1 * 74000, SDS-PAGE) [Ogasawara 1997]
pH optimum in Pseudomonas sp.: 6.5-7 [Ogasawara 1997]
pH range in Pseudomonas sp.: 5.5-12 (no activity below pH 5.5 and above pH 12.0) [Ogasawara 1997]
Temperature optimum in Pseudomonas sp.: 50 °C [Ogasawara 1997]
Thermal stability in Pseudomonas sp.: 37 °C (stable for at least 30 min) [Ogasawara 1997]
Natural substrates and products in Drosophila melanogaster: AnCE is a single domain protein with ACE activity, an ACE homologue [Akif 2010]
Substrates and products in Drosophila melanogaster: hippuryl-His-Leu + H2O -> hippuric acid + His-Leu [Masuyer 2014]
Inhibitors (-) in Drosophila melanogaster: captopril [Akif 2010]; enalaprilat [Akif 2010]; lisinopril [Akif 2010]; lisW-S (lisinopril-tryptophan S-enantiomer, a C-domain human sACE specific inhibitor and antihypertensive drug) [Akif 2010]; perindoprilat [Akif 2010]; ramiprilat [Akif 2010]; RXP407 (i.e. Ac-Asp-L-Phe(PO2CH2)-L-Ala-Ala-NH2, a human sACE domain-specific phosphinic peptidyl inhibitor and antihypertensive drug) [Akif 2010]; RXPA380 (i.e. (2S)-2-[([2-[(1R)-1-[((benzyloxy)carbonyl)amino]-2-(phenylethyl)(hydroxyl)-phosphinyl]cyclopentyl]carbonyl)amino]-3-(1H-indo-3-yl)-propionic acid (Cbz-PhePSI[P(O)(OH)CH]Pro-Trp-OH), a human sACE domain-specific phosphinic peptidyl inhibitor and antihypertensive drug) [Akif 2010]; trandolaprilat [Akif 2010]; (2R)-2-((3-[hydroxyl (2-phenyl-(1R)-1-([(benzyloxy) carbonyl]-amino)ethyl)phosphinyl]-2-[(3-phenylisoxazol-5-yl)methyl]-1-oxopropyl)amino)-3-(4-hydroxy-phenyl) propanoic acid [Masuyer 2014]; (2S)-2-((3-[hydroxyl (2-phenyl-(1R)-1-([(benzyloxy) carbonyl]-amino)ethyl)phosphinyl]-2-[(3-phenylisoxazol-5-yl)methyl]-1-oxopropyl)amino)-3-(4-hydroxy-phenyl) propanoic acid [Masuyer 2014]
Ki in Drosophila melanogaster: 0.000024 mM for (2S)-2-((3-[hydroxyl (2-phenyl-(1R)-1-([(benzyloxy) carbonyl]-amino)ethyl)phosphinyl]-2-[(3-phenylisoxazol-5-yl)methyl]-1-oxopropyl)amino)-3-(4-hydroxy-phenyl) propanoic acid (C-catalytic domain of ACE, pH 7.5, temperature not specified in the publication) [Masuyer 2014]; 0.00012 mM for (2R)-2-((3-[hydroxyl (2-phenyl-(1R)-1-([(benzyloxy) carbonyl]-amino)ethyl)phosphinyl]-2-[(3-phenylisoxazol-5-yl)methyl]-1-oxopropyl)amino)-3-(4-hydroxy-phenyl) propanoic acid (C-catalytic domain of ACE, pH 7.5, temperature not specified in the publication) [Masuyer 2014]
KM in Drosophila melanogaster: 1.468 mM for hippuryl-His-Leu (pH 7.5, temperature not specified in the publication) [Masuyer 2014]
pH optimum in Drosophila melanogaster: 7.5 (assay at) [Masuyer 2014]
Crystal structure in Drosophila melanogaster: purified recombinant free AnCE and in complex with six antihypertensive drugs, captopril, enalaprilat, lisinopril, ramiprilat, trandolaprilat, perindoprilat, lisW-S, RXPA380, and RXP407, hanging drop vapour diffusion method at 16 °C, 0.002 ml of protein solution containing 10 mg/ml native AnCE in 5 mM HEPES, pH 7.5, 0.1 mM PMSF, and 0.01 mM zinc acetate, are mixed with 0.002 ml of reservoir solution containing 0.1 M HEPES, pH 7.5, and 1.5 M sodium citrate, for enzyme complexes, the crystals are mixed with inhibitor solution, X-ray diffraction structue determination and analysis at 1.85-2.10 A resolution [Akif 2010]; crystal structure of AnCE in complex with (2S)-2-({3-[hydroxyl (2-phenyl-(1R)-1-{[(benzyloxy) carbonyl]-amino}ethyl)phosphinyl]-2-[(3-phenylisoxazol-5-yl)methyl]-1-oxopropyl}amino)-3-(4-hydroxy-phenyl) propanoic acid and (2R)-2-({3-[hydroxyl (2-phenyl-(1R)-1-{[(benzyloxy) carbonyl]-amino}ethyl)phosphinyl]-2-[(3-phenylisoxazol-5-yl)methyl]-1-oxopropyl}amino)-3-(4-hydroxy-phenyl) propanoic acid are determined to a resolution of 1.8 and 2.0 A, respectively [Masuyer 2014]
Cloning in Drosophila melanogaster: expression in Pichia pastoris [Akif 2010]; AnCE is cloned and expressed in Pichia pastoris [Masuyer 2014]
Purification in Drosophila melanogaster: recombinant enzyme from Pichia pastoris by hydrophobic interaction chromatography and gel filtration to homogeneity [Akif 2010]

Enzyme: EC 3.4.15.1: peptidyl-dipeptidase A.
Protein in Alitta virens: studied in [Kawamura 2000a, Kawamura 2000b]
Names used in Alitta virens: DCP [Kawamura 2000b]
Protein in Oryctolagus: studied in [Al Shukor 2013]
Names used in Oryctolagus: ACE [Al Shukor 2013]
Protein in Drosophila sp. (in: flies): recombinantly expressed in Pichia pastoris [Bingham 2006]
Names used in Drosophila sp. (in: flies): ANCE [Bingham 2006]
Protein in Canis lupus familiaris: studied in [Patchett 1985, Ondetti 1982, Sweet 1983, Conroy 1978, Lefebvre 2007, Zhang 2008]; dogs with degenerative mitral valve disease [Thomason 2007]; mongrel dogs [Jugdutt 2007]
Names used in Canis lupus familiaris: ACE [Zhang 2008]; angiotensin-converting enzyme [Zhang 2008]
Protein in Struthio camelus australis: A0A093HJH8 [Mojallal-Tabatabei 2013b]
Names used in Struthio camelus australis: ACE [Mojallal-Tabatabei 2013b]; angiotensin I-converting enzyme [Mojallal-Tabatabei 2013b]
Protein in Cavia porcellus: studied in [Soffer 1976, Ondetti 1982, Kase 1985, Lanzillo 1976]
Protein in Mammalia: studied in [Patchett 1985]; two ACE forms: a somatic form of MW 150000-180000 Da and a smaller isoform of MW 90009-110000 Da in germinal cells [Corvol 1995]
Protein in Bacillus pumilus: HL721 [Nagamori 1990]; studied in [Nagamori 1991]
Protein in Pseudomonas sp.: WO24 [Ogasawara 1997]
Protein in Drosophila melanogaster: Ance (Q10714) [Akif 2010, Masuyer 2014]
Names used in Drosophila melanogaster: ACE [Akif 2010]; ANCE [Akif 2010, Masuyer 2014]; angiotensin I-converting enzyme [Akif 2010]; angiotensin-converting enzyme [Akif 2010]

References:
[Soffer 1976] Soffer, R.L. Angiotensin-converting enzyme and the regulation of vasoactive peptides (1976), Annu. Rev. Biochem., 45, 73-94.
[Patchett 1985] Patchett, A.A.; Cordes, E.H. The design and properties of N-carboxyalkyldipeptide inhibitors of angiotensin-converting enzyme (1985), Adv. Enzymol. Relat. Areas Mol. Biol., 57, 1-84.
[Ondetti 1982] Ondetti, M.A.; Cushman, D.W. Enzymes of the renin-angiotensin system and their inhibitors (1982), Annu. Rev. Biochem., 51, 283-308.
[Sweet 1983] Sweet, C.S. Pharmacological properties of the converting enzyme inhibitor, enalapril maleate (MK-421) (1983), Fed. Proc., 42, 167-170.
[Corvol 1995] Corvol, P.; Williams, T.A.; Soubrier, F. Peptidyl dipeptidase A: angiotensin I-converting enzyme (1995), Methods Enzymol., 248, 283-305.
[Conroy 1978] Conroy, J.M.; Hartley, J.L.; Soffer, R.L. Canine pulmonary angiotensin-converting enzyme. Physicochemical, catalytic and immunological properties (1978), Biochim. Biophys. Acta, 524, 403-412.
[Kase 1985] Kase, R.; Hazato, T.; Shimamura, M.; Kiuchi, Y.; Katayama, T. Enkephalin-degrading dipeptidyl carboxypeptidase in guinea pig serum: its properties and action on bioactive peptides (1985), Arch. Biochem. Biophys., 240, 330-336.
[Lanzillo 1976] Lanzillo, J.J.; Fanburg, B.L. Angiotensin I-converting enzyme from guinea pig lung and serum. A comparison of some kinetic and inhibition properties (1976), Biochim. Biophys. Acta, 445, 161-168.
[Nagamori 1990] Nagamori, Y.; Fujishima, N.; Okada, S. Purification and some properties of dipeptidyl carboxypeptidase from Bacillus pumilus (1990), Agric. Biol. Chem., 54, 999-1005.
[Ogasawara 1997] Ogasawara, W.; Abe, N.; Hagio, T.; Okada, H.; Morikawa, Y. Purification and characterization of a dipeptidyl carboxypeptidase from Pseudomonas sp. WO24 (1997), Biosci. Biotechnol. Biochem., 61, 858-863.
[Nagamori 1991] Nagamori, Y.; Kusaka, K.; Fujishima, N.; Okada, S. Enzymatic properties of dipeptidyl carboxypeptidase from Bacillus pumilus (1991), Agric. Biol. Chem., 55, 1695-1699.
[Kawamura 2000a] Kawamura, T.; Kikuno, K.; Oda, T.; Muramatsu, T. Some molecular and inhibitory specifications of a dipeptidyl carboxypeptidase from the polychaete Neanthes virens resembling angiotensin I converting enzyme (2000), Biosci. Biotechnol. Biochem., 64, 2193-2200.
[Kawamura 2000b] Kawamura, T.; Oda, T.; Muramatsu, T. Purification and characterization of a dipeptidyl carboxypeptidase from the polychaete Neanthes virens resembling angiotensin I converting enzyme (2000), Comp. Biochem. Physiol. B, 126, 29-37.
[Bingham 2006] Bingham, R.J.; Dive, V.; Phillips, S.E.; Shirras, A.D.; Isaac, R.E. Structural diversity of angiotensin-converting enzyme (2006), FEBS J., 273, 362-373.
[Lefebvre 2007] Lefebvre, H.P.; Brown, S.A.; Chetboul, V.; King, J.N.; Pouchelon, J.L.; Toutain, P.L. Angiotensin-converting enzyme inhibitors in veterinary medicine (2007), Curr. Pharm. Des., 13, 1347-1361.
[Thomason 2007] Thomason, J.D.; Rockwell, J.E.; Fallaw, T.K.; Calvert, C.A. Influence of combined angiotensin-converting enzyme inhibitors and spironolactone on serum K+, Mg 2+, and Na+ concentrations in small dogs with degenerative mitral valve disease (2007), J. Vet. Cardiol., 9, 103-108.
[Jugdutt 2007] Jugdutt, B.I.; Idikio, H.; Uwiera, R.R. Angiotensin receptor blockade and angiotensin-converting-enzyme inhibition limit adverse remodeling of infarct zone collagens and global diastolic dysfunction during healing after reperfused ST-elevation myocardial infarction (2007), Mol. Cell. Biochem., 303, 27-38.
[Zhang 2008] Zhang, W.; Zhong, M.; Yang, G.R.; Li, J.P.; Guo, C.; Wang, Z.; Zhang, Y. Matrix metalloproteinase-9/tissue inhibitors of metalloproteinase-1 expression and atrial structural remodeling in a dog model of atrial fibrillation: inhibition with angiotensin-converting enzyme (2008), Cardiovasc. Pathol., 17, 399-409.
[Akif 2010] Akif, M.; Georgiadis, D.; Mahajan, A.; Dive, V.; Sturrock, E.D.; Isaac, R.E.; Acharya, K.R. High-resolution crystal structures of Drosophila melanogaster angiotensin-converting enzyme in complex with novel inhibitors and antihypertensive drugs (2010), J. Mol. Biol., 400, 502-517.
[Masuyer 2014] Masuyer, G.; Akif, M.; Czarny, B.; Beau, F.; Schwager, S.L.; Sturrock, E.D.; Isaac, R.E.; Dive, V.; Acharya, K.R. Crystal structures of highly specific phosphinic tripeptide enantiomers in complex with the angiotensin-I converting enzyme (2014), FEBS J., 281, 943-956.
[Al Shukor 2013] Al Shukor, N.; Van Camp, J.; Gonzales, G.B.; Staljanssens, D.; Struijs, K.; Zotti, M.J.; Raes, K.; Smagghe, G. Angiotensin-converting enzyme inhibitory effects by plant phenolic compounds: a study of structure activity relationships (2013), J. Agric. Food Chem., 61, 11832-11839.
[Mojallal-Tabatabei 2013b] Mojallal-Tabatabei, Z.; Asoodeh, A.; Housaindokht, M.R.; Chamani, J. Purification and biochemical characterization of angiotensin I-converting enzyme (ACE) from ostrich lung the effect of 2,2,2-trifluoroethanol on ACEconformation and activity (2013), Process Biochem., 48, 1091-1098 .